Possible Homo sapiens genes, matched automatically to the figure's text: CCL2, VCAM1

Caption: The biological behaviors of kynurenine pathway metabolites and their contribution in metabolic syndrome and T2D. KP appears to be one of the important factors regulating the mechanisms involved in the development of T2DM in the pre-diabetic state.
Paper: Crosstalk between Tryptophan Metabolism via Kynurenine Pathway and Carbohydrate Metabolism in the Context of Cardio-Metabolic Risk—Review. Małgorzata Kiluk, et al. J Clin Med. 2021 Jun;10(11):2484. PMC8199979, F2
Pathway figure: Crosstalk between Tryptophan Metabolism via Kynurenine Pathway and Carbohydrate Metabolism in the Context of Cardio-Metabolic Risk—Review
